Goffin2010_L_plantarum_Metabolism (BioModels MODEL1011090000): Pentose Phosphate Cycle
Organism: Lactiplantibacillus plantarum
1 reaction and 2 genes.

reaction | equation | compartment | EC | gene rule | PMID
ribose 5 phosphate isomerase | alpha D Ribose 5 phosphate <-> D Ribulose 5 phosphate | cytosol | 5.3.1.6 | lp_0354 or lp_0602 | -